RHEA:70319: 1D-myo-inositol 1,3,4-trisphosphate + H2O = 1D-myo-inositol 3,4-bisphosphate + phosphate

Left side:
- 1D-myo-inositol 1,3,4-trisphosphate [1D-myo-inositol 1,3,4-trisphosphate(6−)]: CHEBI:58414; formula C6H9O15P3, charge -6; SMILES O=P([O-])([O-])O[C@H]1[C@H](O)[C@@H](O)[C@H](OP(=O)([O-])[O-])[C@@H](OP(=O)([O-])[O-])[C@H]1O
- H2O [water]: CHEBI:15377; formula H2O, charge 0; SMILES O
Right side:
- 1D-myo-inositol 3,4-bisphosphate [1D-myo-inositol 3,4-biphosphate(4−)]: CHEBI:83241; formula C6H10O12P2, charge -4; SMILES O=P([O-])([O-])O[C@H]1[C@H](O)[C@@H](O)[C@H](O)[C@H](O)[C@@H]1OP(=O)([O-])[O-]
- phosphate [hydrogenphosphate]: CHEBI:43474; formula HO4P, charge -2; SMILES O=P([O-])([O-])O
Reaction SMILES (left to right): O=P([O-])([O-])O[C@H]1[C@H](O)[C@@H](O)[C@H](OP(=O)([O-])[O-])[C@@H](OP(=O)([O-])[O-])[C@H]1O.[H]O[H]>>O=P([O-])([O-])O[C@H]1[C@H](O)[C@@H](O)[C@H](O)[C@H](O)[C@@H]1OP(=O)([O-])[O-].O=P([O-])([O-])O
Status: approved, chemically balanced.
Cross-references: Reactome R-HSA-1855232.4; MetaCyc RXN-10939; KEGG R03427

Enzymes curated in Swiss-Prot (13 proteins, 7 organisms):
- Arabidopsis thaliana (Mouse-ear cress): SAL1, 3'(2'),5'-bisphosphate nucleotidase 1 (Q42546; physiological direction left-to-right; experimental; PMID:8721754); SAL4, Probable 3'(2'),5'-bisphosphate nucleotidase 4 (Q84VY5; physiological direction left-to-right; by similarity); SAL3, Probable 3'(2'),5'-bisphosphate nucleotidase 3 (Q8GY63; physiological direction left-to-right; by similarity)
- Bos taurus (Bovine): INPP1, Inositol polyphosphate 1-phosphatase (P21327; physiological direction left-to-right; experimental; PMID:8107142); BPNT1, 3'(2'),5'-bisphosphate nucleotidase 1 (Q3ZCK3; physiological direction left-to-right; by similarity)
- Mus musculus (Mouse): Inpp1, Inositol polyphosphate 1-phosphatase (P49442; physiological direction left-to-right; by similarity); Bpnt1, 3'(2'),5'-bisphosphate nucleotidase 1 (Q9Z0S1; physiological direction left-to-right; experimental; PMID:10224133)
- Rattus norvegicus (Rat): Bpnt1, 3'(2'),5'-bisphosphate nucleotidase 1 (Q9Z1N4; physiological direction left-to-right; experimental; PMID:10347153)
- Schizosaccharomyces pombe (strain 972 / ATCC 24843) (Fission yeast): tol1, 3'(2'),5'-bisphosphate nucleotidase (O94505; physiological direction left-to-right; experimental; PMID:10850973)
- Dictyostelium discoideum (Social amoeba): DDB_G0268652, 3'(2'),5'-bisphosphate nucleotidase (Q55F34; physiological direction left-to-right; by similarity); bpnt1, 3'(2'),5'-bisphosphate nucleotidase 1 (Q869K3; physiological direction left-to-right; by similarity)
- Homo sapiens (Human): BPNT1, 3'(2'),5'-bisphosphate nucleotidase 1 (O95861; physiological direction left-to-right; by similarity); INPP1, Inositol polyphosphate 1-phosphatase (P49441; physiological direction left-to-right; by similarity)

Literature: PMID:8107142
